Organism: Bos taurus
Type: enzyme
General function: Involved in nucleotide binding
Specific function: RNA-binding protein that function as a pre-mRNA splicing factor. Plays a critical role in both constitutive and enhancer-dependent splicing by mediating protein-protein interactions and protein-RNA interactions required for accurate 3'-splice site selection. Acts by enhancing the binding of U2AF2 to weak pyrimidine tracts. Also participates in the regulation of alternative pre-mRNA splicing. Activates exon 5 skipping of PTPRC during T-cell activation; an event reversed by GFI1. Binds to RNA at the AG dinucleotide at the 3'-splice site (By similarity). Shows a preference for AGC or AGA (By similarity).

## Associated metabolites
Pyrimidine

Protein: Splicing factor U2AF 26 kDa subunit (gene U2AF1L4, UniProt Q3T127, BMDBP02006)